Reaction: CTP (MNXM1103718) + Pa hs 18 0 18 0 (MNXM147252) = diphosphate (MNXM11) + Cdpdag hs 18 0 18 0 (MNXM148145)
Not balanced or not checked.
Compounds:
- CTP (MNXM1103718; chebi:37563), C9H12N3O14P3, charge -4, SMILES NC1=NC(=O)N([C@@H]2O[C@H](COP(=O)([O-])OP(=O)([O-])OP(=O)([O-])[O-])[C@@H](O)[C@H]2O)C=C1
- Pa hs 18 0 18 0 (MNXM147252; biggM:pa_hs_18_0_18_0)
- diphosphate (MNXM11; chebi:33019), HO7P2, charge -3, SMILES [H]OP(=O)([O-])OP(=O)([O-])[O-]
- Cdpdag hs 18 0 18 0 (MNXM148145; biggM:cdpdag_hs_18_0_18_0)

The same reaction in each source database:
- BiGG: Diphosphate + Cdpdag hs 18 0 18 0[c] = CTP C9H12N3O14P3 + H+ + Pa hs 18 0 18 0[c]

Names: CDS 18 0 18 0

Source identifiers: BiGG CDS_18_0_18_0
MetaNetX MNXR96569
